Organism: Homo sapiens

Regulation collected from pathway and interaction resources:
- MAP3K14 (Mitogen-activated protein kinase kinase kinase 14) acts on [this gene product] [PhosphoPoint, SPIKE; PMID 14743216, 17145710]
- MAP3K3 (Mitogen-activated protein kinase kinase kinase 3) acts on [this gene product] [PhosphoPoint, SPIKE; PMID 14743216, 17145710]
- MAP3K7 (Mitogen-activated protein kinase kinase kinase 7) acts on [this gene product] [PhosphoPoint, SPIKE; PMID 14743216, 17145710]
- MYC (Myc proto-oncogene protein) activates [this gene product] [SPIKE; PMID 17093053]
- AR (Androgen receptor) regulates transcription of [this gene product] [HTRIdb; PMID 20610535]
- ATF4 (Cyclic AMP-dependent transcription factor ATF-4) induces transcription of [this gene product] [HOCOMOCO, ReMap, SIGNOR, DoRothEA confidence C; PMID 33384352]
- QRICH1 (Transcriptional regulator QRICH1) induces transcription of [this gene product] [SIGNOR; PMID 33384352]
- Binding partners, no direction known: AR [HPRD, NetPath; PMID 10669760]; EPRS1 [HINT, HPRD, IntAct, Lit-BM-17, SPIKE; PMID 10913161, 11142386, 33961781, 36347866, 9556618, 30021884]; GARS1 [BioGRID, HPRD; PMID 8816763]

Intercellular roles and location: intracellular

Target: IARS1
Identifier: P41252
Protein name: Isoleucine--tRNA ligase, cytoplasmic